# poly(ADP-ribose) polymerase family member 11
Class: enzyme
Family: Mono-ADP-ribosylating PARPs
Genes: human PARP11; mouse Parp11; rat Parp11

Ligands:
ITK7 (inhibitor, inhibition; pIC50 7.8; human; PMID 30344052)